Organism: Clostridium botulinum (strain 657 / Type Ba4)

Sub-pathway: AMP from IMP
Step 1 of 2: Adenylosuccinate synthetase, gene purA (CLJ_B3955), UniProt C3KWG8, EC 6.3.4.4
  IMP + L-aspartate + GTP = N(6)-(1,2-dicarboxyethyl)-AMP + GDP + phosphate + 2 H(+) [RHEA:15753]
  Cofactors: Mg(2+)
  Location: Cytoplasm
  Function: Plays an important role in the de novo pathway of purine nucleotide biosynthesis. Catalyzes the first committed step in the biosynthesis of AMP from IMP.
  Evidence for the pathway: by sequence model

Pathway: AMP biosynthesis via de novo pathway (purine metabolism) in Clostridium botulinum (strain 657 / Type Ba4).
